EC 1.6.3.3: NADH oxidase (H2O2-forming)

Reaction catalysed:
- NADH + O2 + H(+) = H2O2 + NAD(+)
Other names: H2O2-forming NADH oxidase
Comments:
- The bacterium Streptococcus mutans contains two distinct NADH oxidases, a H2O2-forming enzyme and a H2O-forming enzyme (cf. EC 1.6.3.4).
- The enzymes from the anaerobic archaea Methanocaldococcus jannaschii and Pyrococcus furiosus also produce low amounts of H2O.
- Unlike EC 1.6.3.1 it has no activity toward NADPH.
Class: Oxidoreductases (EC 1.-.-.-) > Acting on NADH or NADPH (EC 1.6.-.-) > With oxygen as acceptor (EC 1.6.3.-)
Rhea reactions: NADH + O2 + H(+) = H2O2 + NAD(+) (RHEA:11264)
Cofactors recorded on its proteins: FAD (1)
Pathways recorded on its proteins:
- Xenobiotic degradation (1)

Swiss-Prot proteins (1 in 1 organisms):
- Rhodococcus jostii (strain RHA1): RHA1_ro01869 (Q0SFK6)
